4-amino-4-deoxy-alpha-L-arabinose undecaprenyl phosphate biosynthesis in Pseudomonas savastanoi pv. phaseolicola (strain 1448A / Race 6) (Pseudomonas syringae pv. phaseolicola (strain 1448A / Race 6))

Class: Glycolipid biosynthesis

Sub-pathway: 4-amino-4-deoxy-alpha-L-arabinose undecaprenyl phosphate from UDP-4-deoxy-4-formamido-beta-L-arabinose and undecaprenyl phosphate
Step 1 of 2: Undecaprenyl-phosphate 4-deoxy-4-formamido-L-arabinose transferase, gene arnC (PSPPH_2803), UniProt Q48HZ2, EC 2.4.2.53
  UDP-4-deoxy-4-formamido-beta-L-arabinose + di-trans,octa-cis-undecaprenyl phosphate = 4-deoxy-4-formamido-alpha-L-arabinopyranosyl di-trans,octa-cis-undecaprenyl phosphate + UDP [RHEA:27722]
  Location: Cell inner membrane; Multi-pass membrane protein
  Evidence for the pathway: by sequence model
Step 2 of 2: Probable 4-deoxy-4-formamido-L-arabinose-phosphoundecaprenol deformylase ArnD, gene arnD (PSPPH_2805), UniProt Q48HZ0, EC 3.5.1.n3
  4-deoxy-4-formamido-alpha-L-arabinopyranosyl di-trans,octa-cis-undecaprenyl phosphate + H2O = 4-amino-4-deoxy-alpha-L-arabinopyranosyl di-trans,octa-cis-undecaprenyl phosphate + formate [RHEA:27734]
  Evidence for the pathway: by sequence model
